Text mining of the figure suggests these Homo sapiens genes: TRIM39, INHCAP, BECN1, COL1A1, COL1A2, ADRA1D, MAP1LC3A, COL6A1, COL6A2, COL6A3, COL6A5, COL6A6, COL7A1, COL8A1, COL8A2, COL9A1, COL9A2, COL9A3, COL10A1, COL11A1, COL11A2, COL12A1, COL13A1, COL14A1, COL15A1, COL16A1, COL17A1, COL18A1, COL19A1, COL20A1, COL21A1, COL22A1, COL23A1, COL24A1, COL25A1, COL26A1, COL27A1, COL28A1, COL4A1, COL4A2, COL4A3, COL4A4, COL4A5, COL4A6, COL5A1, COL5A2, COL5A3

Caption: Model for regulation of autophagy-mediated Col-I degradation in mesangial cells. TGF-β1 acts as both an inducer of Col-I synthesis and an inducer of autophagy and Col-I degradation, via TAK1-MKK3-p38 signaling pathway. TFP or low-dose CO, shown to exert cytoprotection against renal fibrosis, induces autophagy to suppress the accumulation of Col-I.
Paper: Autophagy Promotes Intracellular Degradation of Type I Collagen Induced by Transforming Growth Factor (TGF)-β1. Sung Il Kim, et al. J Biol Chem. 2012 Apr 6;287(15):11677-11688. PMC3320917, F9
Pathway figure: Model for regulation of autophagy-mediated Col-I degradation in mesangial cells
